Lipoprotein biosynthesis (diacylglyceryl transfer) in Xanthomonas oryzae pv. oryzae (strain PXO99A)

Class: Protein modification

Member: Phosphatidylglycerol--prolipoprotein diacylglyceryl transferase, gene lgt (PXO_04650), UniProt B2SPS7, EC 2.5.1.145
  L-cysteinyl-[prolipoprotein] + a 1,2-diacyl-sn-glycero-3-phospho-(1'-sn-glycerol) = an S-1,2-diacyl-sn-glyceryl-L-cysteinyl-[prolipoprotein] + sn-glycerol 1-phosphate + H(+) [RHEA:56712]
  Location: Cell inner membrane; Multi-pass membrane protein
  Function: Catalyzes the transfer of the diacylglyceryl group from phosphatidylglycerol to the sulfhydryl group of the N-terminal cysteine of a prolipoprotein, the first step in the formation of mature lipoproteins.
  Evidence for the pathway: by sequence model
